Module: Staphyloxanthin biosynthesis, bacteria, farnesyl-PP => staphyloxanthin
KEGG module M01038
Class: Pathway modules > Biosynthesis of terpenoids and polyketides > Terpenoid biosynthesis

Reaction steps
1. trans,trans-Farnesyl diphosphate => Presqualene diphosphate. 2 trans,trans-Farnesyl diphosphate <=> Diphosphate + Presqualene diphosphate (R00702, EC 2.5.1.103, 2.5.1.21, 2.5.1.96); catalysed by 4,4'-diapophytoene synthase (crtM, K10208).
2. Presqualene diphosphate => 4,4'-Diapophytoene. Presqualene diphosphate <=> 4,4'-Diapophytoene + Diphosphate (R09793, EC 2.5.1.96); catalysed by 4,4'-diapophytoene synthase (crtM, K10208).
3. 4,4'-Diapophytoene => 4,4'-Diaponeurosporene. 4,4'-Diapophytoene + 3 FAD <=> 4,4'-Diaponeurosporene + 3 FADH2 (R07653, EC 1.3.8.2); catalysed by 4,4'-diapophytoene desaturase (crtN, K10209).
4. 4,4'-Diaponeurosporene => 4,4'-Diaponeurosporen-4-al. 4,4'-Diaponeurosporene + 2 Reduced acceptor + 2 Oxygen <=> 4,4'-Diaponeurosporen-4-al + 2 Acceptor + 3 H2O (R09727, EC 1.14.99.44); catalysed by diapolycopene oxygenase (crtP, K10210).
5. 4,4'-Diaponeurosporen-4-al => 4,4'-Diaponeurosporenic acid. 4,4'-Diaponeurosporen-4-al + Reduced acceptor + Oxygen <=> 4,4'-Diaponeurosporenic acid + Acceptor + H2O (R09728, EC 1.2.99.-); catalysed by 4,4'-diapolycopenoate synthase / 4,4'-diaponeurosporenal dehydrogenase (crtNc, aldH, K25072), diapolycopene oxygenase (crtP, K10210).
6. 4,4'-Diaponeurosporenic acid => Glucosyl-4,4'-diaponeurosporenoate. 4,4'-Diaponeurosporenic acid <=> Glucosyl-4,4'-diaponeurosporenoate (R07655, EC 2.4.1.-); catalysed by 4,4'-diaponeurosporenoate glycosyltransferase (crtQ, K10211).
7. Glucosyl-4,4'-diaponeurosporenoate => Staphyloxanthin. Glucosyl-4,4'-diaponeurosporenoate <=> Staphyloxanthin (R07656, EC 2.3.1.-); catalysed by glycosyl-4,4'-diaponeurosporenoate acyltransferase (crtO, K10212).

Required orthologs, block by block
1. 4,4'-diapophytoene synthase (crtM, K10208)
2. 4,4'-diapophytoene desaturase (crtN, K10209)
3. diapolycopene oxygenase (crtP, K10210)
4. 4,4'-diapolycopenoate synthase / 4,4'-diaponeurosporenal dehydrogenase (crtNc, aldH, K25072)
5. 4,4'-diaponeurosporenoate glycosyltransferase (crtQ, K10211)
6. glycosyl-4,4'-diaponeurosporenoate acyltransferase (crtO, K10212)

Logical definition
K10208 K10209 K10210 K25072 K10211 K10212

Organisms with the complete set
77 genomes: Bacteria 77
Including Staphylococcus aureus subsp. aureus N315 (MRSA/VSSA), Staphylococcus aureus subsp. aureus Mu50 (MRSA/VISA), Staphylococcus aureus subsp. aureus Mu3 (MRSA/hetero-VISA), Staphylococcus aureus subsp. aureus JH1 (MRSA/VSSA), Staphylococcus aureus subsp. aureus JH9 (MRSA/VISA), Staphylococcus aureus subsp. aureus MW2 (CA-MRSA)

Pathways
Carotenoid biosynthesis (map00906)
Metabolic pathways (map01100)
Biosynthesis of secondary metabolites (map01110)

References
Kim SH and Lee PC. Functional expression and extension of staphylococcal staphyloxanthin biosynthetic pathway in Escherichia coli. J Biol Chem 287:21575-83 (2012) doi:10.1074/jbc.M112.343020
